RHEA:74991: deoxyerythrostominone(in) = deoxyerythrostominone(out)

Left side:
- deoxyerythrostominone (inside): CHEBI:194115; formula C17H16O7, charge 0; SMILES COc1cc(O)c2c(c1O)C(=O)C1=C(CC[C@H](CC(C)=O)O1)C2=O
Right side:
- deoxyerythrostominone (outside): CHEBI:194115; formula C17H16O7, charge 0; SMILES COc1cc(O)c2c(c1O)C(=O)C1=C(CC[C@H](CC(C)=O)O1)C2=O
Reaction SMILES (left to right): COC1=C(\O)C2=C(C(=O)C3=C(O[C@@H](CC(C)=O)CC3)C2=O)/C(O)=C\1>>COC1=C(\O)C2=C(C(=O)C3=C(O[C@@H](CC(C)=O)CC3)C2=O)/C(O)=C\1
Status: approved, transport across a membrane, chemically balanced.

Enzymes curated in Swiss-Prot (1 proteins, 1 organisms):
- Ophiocordyceps sp. (strain BCC 1869) (Entomopathogenic fungus): MFS1, MFS-type transporter 1 (A0A0C4VYV1; experimental; PMID:26193948)

Literature: PMID:26193948
